Organism: Homo sapiens

Steps (the source gives no order):

Step 1: Defective SI does not hydrolyze maltotriose
Failed reaction: it does not take place, and no products form. Normal inputs: H2O + maltotriose
Compartment: extracellular region
Defective catalyst: SI mutant dimers [plasma membrane], lacking its normal alpha-1,4-glucosidase activity (EC 3.2.1.20)
Mutations that disrupt the catalytic activity or strongly interfere with proper folding, glycosylation and transport of SI (sucrase-isomaltase) are inferred to block the cleavage of maltotriose to maltose and glucose, based on the experimentally demonstrated failure of these SI mutant proteins to hydrolyze maltose (e.g., Sander et al. 2005) and the broad substrate specificity of the normal enzyme (Sim et al. 2010).
Where:
  maltotriose = alpha-maltotriose
  SI mutant dimers = any of sucrase-isomaltase dimer C1229Y, sucrase-isomaltase dimer Q1098P, sucrase-isomaltase dimer Q117R
  sucrase-isomaltase dimer C1229Y = complex of 2 sucrase-isomaltase C1229Y
  sucrase-isomaltase C1229Y = complex of SI(2-1006), SI(1008-1826) C1229Y
  sucrase-isomaltase dimer Q1098P = complex of 2 sucrase-isomaltase Q1098P
  sucrase-isomaltase Q1098P = complex of SI(2-1006), SI(1008-1826) Q1098P
  sucrase-isomaltase dimer Q117R = complex of 2 sucrase-isomaltase Q117R
  sucrase-isomaltase Q117R = complex of SI(2-1006) Q117R, SI(1008-1826)
References, PMID: 20356844, 16329100

Step 2: Defective SI does not hydrolyze Mal
Failed reaction: it does not take place, and no products form. Normal inputs: Mal + H2O
Compartment: extracellular region
Defective catalyst: SI mutant dimers [plasma membrane], lacking its normal alpha-1,4-glucosidase activity (EC 3.2.1.20)
Mutations that disrupt the catalytic activity or strongly interfere with proper folding, glycosylation and transport of SI (sucrase-isomaltase) block the cleavage of maltose (Mal) to glucose in the gut lumen. Affected individuals can develop severe diarrhea; this symptom is managed by excluding indigestible sugars from the diet (Gray et al. 1976; Ritz et al. 2003; Semenza et al. 1965). A variety of SI mutant alleles have been described. Three missense mutations that are associated with severe loss of SI activity in vivo are annotated here (Alfalah et al. 2009;,Ouwendijk et al. 1996; Sander et al. 2006; Spodsberg et al. 2001). All missense mutant alleles that have been characterized to date encode proteins that fail to reach the lumenal plasma membrane or cannot associate stably with it; one missense mutation not annotated here encodes a polypeptide that undergoes an intracellular cleavage and is secreted as the active enzyme (Jacob et al. 2000).
Where:
  Mal = maltose
References, PMID: 10903344, 14724820, 5849827, 19121318, 8609217, 1256470, 11340066, 16329100

Step 3: Defective SI does not hydrolyze Suc
Failed reaction: it does not take place, and no products form. Normal inputs: Suc + H2O
Compartment: extracellular region
Defective catalyst: SI mutant dimers [plasma membrane], lacking its normal sucrose alpha-glucosidase activity (EC 3.2.1.48)
Mutations that disrupt the catalytic activity or strongly interfere with proper folding, glycosylation and transport of SI (sucrase-isomaltase) are inferred to block the cleavage of sucrose (Suc) to glucose and fructose, based on the experimentally demonstrated failure of these SI mutant proteins to hydrolyze maltose (e.g., Sander et al. 2006) and the broad substrate specificity of the normal enzyme (Sim et al. 2010).
Where:
  Suc = sucrose
References, PMID: 20356844, 16329100

Step 4: Defective LCT does not hydrolyze Lac
Failed reaction: it does not take place, and no products form. Normal inputs: H2O + Lac
Compartment: extracellular region
Defective catalyst: LCT mutant dimers [plasma membrane], lacking its normal lactase activity (EC 3.2.1.108)
Mutations that disrupt the catalytic activity of LCT (lactase) block the cleavage of lactose (Lac) to galactose and glucose in the gut lumen and cause lactose intolerance in nursing infants. Affected individuals can develop severe diarrhea; the disease can be effectively managed by complete exclusion of lactose from the diet. A variety of LCT mutant alleles have been described. Two missense mutations that are associated with severe loss of lactase activity in vivo are annotated here (Kuokkanen et al. 2006; Torniainen et al. 2009).
Where:
  Lac = lactose
  LCT mutant dimers = any of LCT G1363S dimer, LCT R1587H dimer
  LCT G1363S dimer = complex of 2 LCT G1363S
  LCT R1587H dimer = complex of 2 LCT R1587H
References, PMID: 16400612, 19161632

Step 5: Defective SI does not hydrolyze iMal
Failed reaction: it does not take place, and no products form. Normal inputs: H2O + iMal
Compartment: extracellular region
Defective catalyst: SI mutant dimers [plasma membrane], lacking its normal alpha-1,4-glucosidase activity (EC 3.2.1.20)
Mutations that disrupt the catalytic activity or strongly interfere with proper folding, glycosylation and transport of SI (sucrase-isomaltase) are inferred to block the cleavage of isomaltose (iMal) to glucose, based on the experimentally demonstrated failure of these SI mutant proteins to hydrolyze maltose (e.g., Sander et al. 2006) and the broad substrate specificity of the normal enzyme (Sim et al. 2010).
Where:
  iMal = isomaltose
References, PMID: 20356844, 16329100

Genes (2): LCT, SI

Name of the pathway: Intestinal saccharidase deficiencies
Reactome R-HSA-5659898

Part of: Diseases of carbohydrate metabolism

Defects in in two enzymes required for intestinal digestion of dietary carbohydrate, lactase (LCT, a domain of lactase-phlorizin hydrolase protein) and sucrase-isomaltase (SI), are annotated here. The first affects nursing infants; the second affects individuals after weaning.
The disaccharide lactose is a major constituent of human breast milk. To be taken up from the gut in the nursing infant, this sugar must first be hydrolyzed by LCT present on the external face of enterocytes in microvilli of the small intestine. Mutations that disrupt LCT activity are associated with acute illness in newborn children as lactose fermentation by gut bacteria leads to severe diarrhea. The condition is effectively treated by feeding affected infants a lactose-free formula. This congenital disease is distinct from the down-regulation of LCT expression after weaning in many human populations that is associated with a milder form of lactose intolerance in adults (Jarvela et al. 2009).
The starch in a post-weaning diet is digested by amylases to di- and oligosaccharides that must be further digested to monosaccharides in order to be taken up from the lumen of the small intestine into endothelial cells of the intestinal brush border. If they are not digested, a process in which enterocyte-associated SI plays a central role, they remain in the gut lumen and are fermented by gut bacteria, leading to osmotic and fermentative diarrhea (Naim et al. 2012; Van Beers et al. 1995).
References, PMID: 19639477, 7555019, 23103643